Possible Mus musculus genes, matched automatically to the figure's text: Cat, Grr, Aga

Caption: Network diagram of RZL components and SS disease targets. The magenta circles represent the ingredients of Zhongjiefeng, green circles for Shanyinhua, blue circles for Liuyuexue, red circles for Chishao, chartreuse circles for Sanqi, cyan-blue circles for Huangjing, and purple circles for Xuanshen.
Paper: PI3K/AKT/mTOR Signaling Pathway Is Downregulated by Runzaoling (RZL) in Sjögren's Syndrome. Ping Zeng, et al. Mediators Inflamm. 2022;2022:7236118. PMC9484952, F2
Pathway figure: PI3K/AKT/mTOR Signaling Pathway Is Downregulated by Runzaoling (RZL) in Sjögren's Syndrome
